Relations of Homo sapiens ZMYND12 in Comparative Toxicogenomics Database, through Pathway Commons
Pathway Commons computed the links between genes from records about chemicals. Many just mean that two genes share a chemical or a treatment in the cited papers.

ZMYND12 has its expression controlled by INS [PMID 28628672]; PPARA [PMID 19710929].
ZMYND12 is affected by 2,3,7,8-tetrachlorodibenzodioxine [PMID 22298810]; 3-isobutyl-1-methyl-7H-xanthine [PMID 28628672]; CGP 52608 [PMID 28238834]; N-Nitrosopyrrolidine [PMID 32234424]; O-methyleugenol [PMID 32234424]; aflatoxin B1 [PMID 27153756]; benzo[a]pyrene [PMID 22228805, 27901495, 32234424]; bisphenol A [PMID 28628672]; dexamethasone [PMID 28628672]; entinostat [PMID 27188386]; indometacin [PMID 28628672]; nickel atom [PMID 24768652, 25583101]; pirinixic acid [PMID 19710929]; propanal [PMID 26079696]; silicon dioxide [PMID 25895662]; sulforaphane [PMID 26833863].
ZMYND12 is in a complex with RORA.